Organism: Homo sapiens

Regulation collected from pathway and interaction resources:
RHOA (Transforming protein RhoA) activates [this gene product] [Adhesome, BioGRID, HINT, HPRD, Lit-BM-17, Wang; PMID 11162552, 11689693, 8769096, 12773565]
IKBKE (Inhibitor of nuclear factor kappa-B kinase subunit epsilon) acts on [this gene product] [HPRD, NetPath, PhosphoPoint, SPIKE, Wang; PMID 14743216, 17145710]
RAC1 (Ras-related C3 botulinum toxin substrate 1) activates [this gene product] [Adhesome, HPRD, Wang; PMID 8769096]
Signalling regulators without a cited paper, each inhibits [this gene product]: PRKCI [KEGG]
AR (Androgen receptor) regulates transcription of [this gene product] [HTRIdb; PMID 20610535]
Binding partners, no direction known: EEF1D [HINT, HPRD, Lit-BM-17; PMID 12773547, 33961781]; PLEKHA5 [SPIKE; PMID 20936779]; RHOG [HINT, HPRD, Lit-BM-17; PMID 11162552, 11689693]

Intercellular roles and location: adhesion, intracellular, transmembrane, transmembrane predicted
NetPath pathways: Tumor necrosis factor (TNF) alpha

Target: KTN1
Identifier: Q86UP2
Protein name: Kinectin